Relations of Homo sapiens RNF168 in Comparative Toxicogenomics Database, through Pathway Commons
Pathway Commons computed the links between genes from records about chemicals. Many just mean that two genes share a chemical or a treatment in the cited papers.

RNF168 controls expression of RHOC [PMID 34873829].
RNF168 has its expression controlled by TP53 [PMID 36634904].
RNF168 is affected by CGP 52608 [PMID 28238834]; FR900359 [PMID 37730182]; N-benzyloxycarbonyl-L-leucyl-L-leucyl-L-leucinal [PMID 34873829]; Resveratrol [PMID 23557933]; coumarin [PMID 35688186]; doxorubicin [PMID 29803840]; ethyl methanesulfonate [PMID 23649840]; methylmercury chloride [PMID 28001369]; paracetamol [PMID 22230336]; sunitinib [PMID 31533062]; urethane [PMID 28818685]; valproic acid [PMID 25979313].
RNF168 is in a complex with RORA.